Thiamine diphosphate biosynthesis in Treponema pallidum subsp. pallidum (strain SS14)

Class: Cofactor biosynthesis

Member: Probable tRNA sulfurtransferase, gene thiI (TPASS_0559), UniProt B2S3F1, EC 2.8.1.4
  [ThiI sulfur-carrier protein]-S-sulfanyl-L-cysteine + a uridine in tRNA + 2 reduced [2Fe-2S]-[ferredoxin] + ATP + H(+) = [ThiI sulfur-carrier protein]-L-cysteine + a 4-thiouridine in tRNA + 2 oxidized [2Fe-2S]-[ferredoxin] + AMP + diphosphate [RHEA:24176]
  [ThiS sulfur-carrier protein]-C-terminal Gly-Gly-AMP + S-sulfanyl-L-cysteinyl-[cysteine desulfurase] + AH2 = [ThiS sulfur-carrier protein]-C-terminal-Gly-aminoethanethioate + L-cysteinyl-[cysteine desulfurase] + A + AMP + 2 H(+) [RHEA:43340]
  Location: Cytoplasm
  Function: Catalyzes the ATP-dependent transfer of a sulfur to tRNA to produce 4-thiouridine in position 8 of tRNAs, which functions as a near-UV photosensor. Also catalyzes the transfer of sulfur to the sulfur carrier protein ThiS, forming ThiS-thiocarboxylate. This is a step in the synthesis of thiazole, in the thiamine biosynthesis pathway. The sulfur is donated as persulfide by IscS.
  Evidence for the pathway: by sequence model
